Abi2 (MGI:MGI:106913)
Organism: Mus musculus
Type: Gene Ontology causal activity model

Annotated activities:
- Abi2 acts causally upstream of or within camera-type eye development (results in development of lens fiber) [mutant phenotype: PMID 15572692]
- Abi2 acts causally upstream of or within cell migration (occurs in lens fiber; results in movement of crystallin accumulating cell) [mutant phenotype: PMID 15572692]
- Abi2 acts causally upstream of or within learning or memory [mutant phenotype: PMID 15572692]
- Abi2 acts causally upstream of or within positive regulation of protein tyrosine kinase activity [sequence orthology: PMID 17101133]
- Abi2 acts causally upstream of or within dendrite development (occurs in hippocampus CA1; occurs in CNS neuron (sensu Vertebrata)) [mutant phenotype: PMID 15572692]
- Abi2 acts causally upstream of or within cell migration (occurs in cerebral cortex; results in movement of CNS neuron (sensu Vertebrata)) [mutant phenotype: PMID 15572692]
Other statements:
- Abi2 (located in adherens junction (part of crystallin accumulating cell; part of lens fiber)) [direct assay: PMID 15572692]
- Abi2 (located in cytosol) [sequence orthology: PMID 17101133]
- Abi2 (located in dendrite (part of CNS neuron (sensu Vertebrata); part of cerebral cortex)) [direct assay: PMID 15572692]